Ortholog: 25S rRNA (cytosine2278-C5)-methyltransferase
KEGG ortholog K15264
Symbol: NSUN5, WBSCR20, RCM1
EC: 2.1.1.311

Diseases
- Williams-Beuren syndrome (H01439)

Functional classification
- KEGG Orthology (KO) > Brite Hierarchies > Protein families: genetic information processing > Ribosome biogenesis
- Enzymes > 2. Transferases > 2.1  Transferring one-carbon groups > 2.1.1  Methyltransferases > 2.1.1.311  25S rRNA (cytosine2278-C5)-methyltransferase
- Ribosome biogenesis > Eukaryotic type > Other ribosome biogenesis factors

Genes in model organisms
- Homo sapiens (human): NSUN5
- Mus musculus (house mouse): Nsun5
- Drosophila melanogaster (fruit fly): Nsun5
- Caenorhabditis elegans (nematode): nsun-5, metl-2
- Saccharomyces cerevisiae (budding yeast): RCM1
- Arabidopsis thaliana (thale cress): AT5G26180
- Rattus norvegicus (rat): Nsun5
- Danio rerio (zebrafish): nsun5
- Schizosaccharomyces pombe (fission yeast): rcm1
- Oryza sativa japonica (Japanese rice): 4328735

Cross-references
- COG: COG0144

References
- Doll A and Grzeschik KH. Characterization of two novel genes, WBSCR20 and WBSCR22, deleted in Williams-Beuren syndrome. Cytogenet Cell Genet 95:20-7 (2001) doi:10.1159/000057012
- Sharma S et al. Yeast Nop2 and Rcm1 methylate C2870 and C2278 of the 25S rRNA, respectively. Nucleic Acids Res 41:9062-76 (2013) doi:10.1093/nar/gkt679
